Reaction: long-chain fatty acid,[reduced NADPH---hemoprotein reductase]:oxygen oxidoreductase (omega-hydroxylating)
KEGG reaction R12072

Equation
Long-chain fatty acid + [Reduced NADPH---hemoprotein reductase] + Oxygen <=> omega-Hydroxy-long-chain fatty acid + [Oxidized NADPH---hemoprotein reductase] + H2O

Compounds
- H2O (C00001, H2O)
- Oxygen (C00007, O2)
- Long-chain fatty acid (C00638, C3H5O2R)
- [Reduced NADPH---hemoprotein reductase] (C03024)
- [Oxidized NADPH---hemoprotein reductase] (C03161)
- omega-Hydroxy-long-chain fatty acid (C21886, C3H6O3R)

Enzymes
- long-chain fatty acid omega-monooxygenase (EC 1.14.14.80)
